# MSH6
Type: protein
Organism: Homo sapiens
Identifier: P52701
Protein name: DNA mismatch repair protein Msh6

Targets:
MSH6 up-regulates BLM by binding; acting in MSH2/MSH6. PMID 15064730
MSH6 is a component of MSH2/MSH6 (complex). PMID 15064730